THAP11 (THAP domain containing 11)
Homo sapiens, CollecTRI2

Regulator class: DNA-binding transcription factor
Content: signed links from curated resources and from text mining of abstracts (ExTRI2); counts in brackets are statements of an increase or a decrease

Activated targets (8):
- POU5F1 (POU class 5 homeobox 1): ExTRI2; PMID 34466492
- DCTN6 (dynactin subunit 6): ExTRI2; PMID 32908912
- ITGB3 (integrin subunit beta 3): ExTRI2; PMID 24637716
- TP53 (tumor protein p53): ExTRI2; PMID 31969497
- KLF4 (KLF transcription factor 4): ExTRI2; PMID 34466492
- NANOG (Nanog homeobox): ExTRI2; PMID 34466492
- ATXN1 (ataxin 1): ExTRI2 (2 up, 0 down); PMID 34165550
- SOX2 (SRY-box transcription factor 2): ExTRI2; PMID 34466492

Repressed targets (8):
- CCND1 (cyclin D1): ExTRI2, NTNU Curated (0 up, 3 down); PMID 21400515, 32908912
- CD44 (CD44 molecule (IN blood group)): ExTRI2; PMID 22673507
- CDKN1A (cyclin dependent kinase inhibitor 1A): ExTRI2, NTNU Curated (2 up, 1 down); PMID 21400515, 32908912
- GYPA (glycophorin A (MNS blood group)): ExTRI2; PMID 24637716
- HBA2 (hemoglobin subunit alpha 2): ExTRI2; PMID 24637716
- KRT90P (keratin 90, pseudogene): ExTRI2; PMID 24637716
- MYC (MYC proto-oncogene, bHLH transcription factor): ExTRI2, GOA, GEREDB, NTNU Curated (1 up, 9 down); PMID 19008924, 32908912, 21400515, 24637716
- ODC1 (ornithine decarboxylase 1): ExTRI2, NTNU Curated (0 up, 2 down); PMID 21400515

Targets with no sign in the literature, given a positive sign by the database's default rules (6):
- GATA2 (GATA binding protein 2): ExTRI2; PMID 24637716
- MMACHC (metabolism of cobalamin associated C): ExTRI2; PMID 35013307, 28449119
- FLI1 (Fli-1 proto-oncogene, ETS transcription factor): ExTRI2; PMID 24637716
- GTF2H4 (general transcription factor IIH subunit 4): ExTRI2; PMID 28715716
- RAD18 (RAD18 E3 ubiquitin protein ligase): ExTRI2; PMID 28715716
- MYB (MYB proto-oncogene, transcription factor): ExTRI2; PMID 24637716
